Equation: N-acetyl-4-O-acetylneuraminate + H2O = N-acetylneuraminate + acetate + H(+)
Left side:
- N-acetyl-4-O-acetylneuraminate: CHEBI:29006; formula C13H20NO10, charge -1; SMILES CC(=O)N[C@H]1[C@H]([C@H](O)[C@H](O)CO)OC(O)(C(=O)[O-])C[C@@H]1OC(C)=O
- H2O [water]: CHEBI:15377; formula H2O, charge 0; SMILES O
Right side:
- N-acetylneuraminate: CHEBI:35418; formula C11H18NO9, charge -1; SMILES CC(=O)N[C@H]1[C@H]([C@H](O)[C@H](O)CO)OC(O)(C(=O)[O-])C[C@@H]1O
- acetate: CHEBI:30089; formula C2H3O2, charge -1; SMILES CC(=O)[O-]
- H(+) [hydron]: CHEBI:15378; formula H, charge 1; SMILES [H+]
Reaction SMILES (left to right): [H][C@@]1([C@H](O)[C@H](O)CO)OC(O)(C(=O)[O-])C[C@H](OC(C)=O)[C@H]1NC(C)=O.[H]O[H]>>[H][C@@]1([C@H](O)[C@H](O)CO)OC(O)(C(=O)[O-])C[C@H](O)[C@H]1NC(C)=O.CC(=O)[O-].[H+]
Status: approved, chemically balanced.

Enzymes curated in Swiss-Prot (44 proteins, 44 organisms):
- Bovine coronavirus (strain Mebus) (BCoV) (BCV): HE (P15776; experimental; PMID:18550812)
- Breda virus 1 (BRV-1): HE (P0C0V9; experimental; PMID:19721004)
- Infectious salmon anemia virus (isolate Atlantic salmon/Norway/810/9/99) (ISAV): Segment-6 (Q8V3U0; experimental; PMID:14990724)
- Murine coronavirus (strain S) (MHV-S) (Murine hepatitis virus): HE (P31614; experimental; PMID:22291594)
- Bovine coronavirus (strain 98TXSF-110-ENT) (BCoV-ENT) (BCV): HE (P59711; by sequence model)
- Bovine coronavirus (strain 98TXSF-110-LUN) (BCoV-LUN) (BCV): HE (Q8V437; by sequence model)
- Bovine coronavirus (strain F15) (BCoV) (BCV): HE (P33468; by sequence model)
- Bovine coronavirus (strain G95) (BCoV) (BCV): HE (Q66165; by sequence model)
- Bovine coronavirus (strain L9) (BCoV) (BCV): HE (P59710; by sequence model)
- Bovine coronavirus (strain LSU-94LSS-051) (BCoV-LSU) (BCV): HE (Q9QAR6; by sequence model)
- Bovine coronavirus (strain LY-138) (BCoV) (BCV): HE (P31613; by sequence model)
- Bovine coronavirus (strain OK-0514) (BCoV) (BCV): HE (Q9QAQ9; by sequence model)
- Bovine coronavirus (strain Ontario) (BCoV) (BCV): HE (Q9DR81; by sequence model)
- Bovine coronavirus (strain Quebec) (BCoV) (BCV): HE (P59709; by sequence model)
- Breda virus 2 (BRV-2): HE (P0C0W0)
- Human coronavirus HKU1 (isolate N1) (HCoV-HKU1): HE (Q5MQD1; by sequence model)
- Human coronavirus HKU1 (isolate N2) (HCoV-HKU1): HE (Q14EB1; by sequence model)
- Human coronavirus HKU1 (isolate N5) (HCoV-HKU1): HE (Q0ZME8; by sequence model)
- Human coronavirus OC43 (HCoV-OC43): HE (P30215; by sequence model)
- Human torovirus (HuTV): HE (Q9Q9G3)
- Influenza C virus (strain C/Ann Arbor/1/1950): HE (P68762; by sequence model)
- Influenza C virus (strain C/California/1978): HE (P03465; by sequence model)
- Influenza C virus (strain C/England/892/1983): HE (P07973)
- Influenza C virus (strain C/Great lakes/1167/1954): HE (P07971)
- Influenza C virus (strain C/Hyogo/1/1983): HE (P17003)
- Influenza C virus (strain C/Johannesburg/1/1966): HE (P07975; by sequence model)
- Influenza C virus (strain C/Kyoto/41/1982): HE (P17004)
- Influenza C virus (strain C/Mississippi/1980): HE (P07970)
- Influenza C virus (strain C/Nara/1982): HE (P17005)
- Influenza C virus (strain C/Nara/2/1985): HE (Q67387; by sequence model)
- Influenza C virus (strain C/Pig/Beijing/10/1981): HE (P07968; by sequence model)
- Influenza C virus (strain C/Pig/Beijing/115/1981): HE (P07967; by sequence model)
- Influenza C virus (strain C/Pig/Beijing/439/1982): HE (P07966)
- Influenza C virus (strain C/Taylor/1233/1947): HE (P07974; by sequence model)
- Influenza C virus (strain C/Yamagata/10/1981): HE (P68761)
- Influenza C virus (strain C/Yamagata/4/1988): HE (P87691; by sequence model)
- Murine coronavirus (strain A59) (MHV-A59) (Murine hepatitis virus): HE (P31615; by sequence model)
- Murine coronavirus (strain DVIM) (MHV-DVIM) (Murine hepatitis virus): HE (O92367; by sequence model)
- Murine coronavirus (strain JHM) (MHV-JHM) (Murine hepatitis virus): HE (Q83356; by sequence model)
- Porcine hemagglutinating encephalomyelitis virus (strain 67N) (HEV-67N): HE (Q8BB26; by sequence model)
- Porcine hemagglutinating encephalomyelitis virus (strain IAF-404) (HEV): HE (Q8JSP9; by sequence model)
- Porcine torovirus (strain P10) (PoTV): HE (Q70KP1)
- Puffinosis coronavirus (PV) (Puffinosis virus): HE (O91262; by sequence model)
- Rat coronavirus (strain 681) (RCV-SDAV) (Sialodacryoadenitis virus SDAV-681): HE (Q9IKD2; by sequence model)

Literature: PMID:39321866, PMID:18550812, PMID:19721004, PMID:22291594, PMID:1991039

Enzyme classification: EC 3.1.1.53, sialate O-acetylesterase
Gene Ontology function: GO:0106331 sialate 4-O-acetylesterase activity
Cross-references: MetaCyc RXN-13181; KEGG R08600
Rhea entry RHEA:25564.
